Reaction: Asparaginyl-Tyrosyl-Threonine (MNXM744645) [side 1] = Asparaginyl-Tyrosyl-Threonine (MNXM744645) [side 2]
Mass and charge balanced. Transport between compartments.
Compounds:
- Asparaginyl-Tyrosyl-Threonine (MNXM744645; biggM:asntyrthr), C17H24N4O7, charge 0, SMILES C[C@H](O)[C@@H](NC(=O)[C@H](CC1=CC=C(O)C=C1)NC(=O)[C@H](N)CC(N)=O)C(=O)O

The same reaction in each source database:
- BiGG: Asparaginyl-Tyrosyl-Threonine [model boundary] = Asparaginyl-Tyrosyl-Threonine [extracellular]

Names: Exchange of AsntyrThr

Source identifiers: BiGG EX_asntyrthr_e
MetaNetX MNXR156711
